Category: Mitochondrion intermembrane space
Organism: Homo sapiens
Source: UniProt location, location

Members (47):
- AGK, AIFM1, AK2, AKT1, ALPL, ARL2, ARL2BP, BLOC1S1, CEP89, CHCHD10, CHCHD2, CHCHD4, CHCHD5, CHCHD7, CIAPIN1, CLPB, COA6, COA7, COX17, COX19, CPOX, CYCS, FGR, GFER, GOLPH3, HTRA2, MICU1, MICU2, MICU3, MYOC, NDUFA8, NDUFB7, NDUFS5, NLN, NME4, PANK2, PNPT1, PRELID1, REXO2, RNASET2, SIRT5, STMP1, STOML2, SUOX, THEM4, TRIAP1, UQCC2